Curated chemical-gene interactions, Comparative Toxicogenomics Database (part 1 of 21)
Organism: Rattus norvegicus

The compound results in increased expression of mRNA:
- A630001G21Rikl, Aak1, Abca1, Abca3, Acan, Acat1, Acnat2, Actn1, Actr8, Adam15, Adamts5, Add2, Adpgk, Adprh, Afdn, Agbl5, Akt2, Alkbh8, Amigo1, Amn1, Amy1, Ankrd12, Ankrd34a, Ankrd52, Anks1b, Ano5, Apba3, Arap3, Areg, Arfgef1, Arhgef39, Arhgef9, Arid5b, Arih2, Arl13b, Arl4a, Arl6, Armh4, Arpc5, Asb14, Asnsd1, Atp13a1, Atp2b3, Atp2c1, Atp5pd, Atp5po, mt-Atp6, Atp6v1b2, Atp6v1c1, Atp7b, mt-Atp8, Atp8b2, Atxn7, B3gat3, B4galt2, B4galt4, Bag1, Bche, Bckdha, Bend5, Bicdl1, Bloc1s6, Bmpr1a, Brk1, Bsn, Btf3l4, Bub1, Bzw2, C1d, C1h19orf81, C2cd2, C5h6orf163, Cacna2d1, Cald1, Camk2n2, Camkv, Catsper2, Cbr3, Ccdc107, Vma22, Ccdc149, Ccdc25, Ccdc88a, Ccdc88c, Ccdc91, Ccn2, Cct8, Cd44, Cd47, Cdadc1, Cdc16, Cdc40, Cdc42bpg, Cdc42ep5, Cdip1, Xtbd1, Cdkn3, Celf2, Cep162, Cercam, Cert1, Cfap251, Chd5, Chmp2a, Chmp4bl1, Chrd, Chrna2, Chrna3, Chst3, Cinp, Clba1, Clcn6, Cln6, Clns1a, Clta, Clu, Clybl, Cnih4, Cntd1, Cog1, Cog2, Cog4, mt-Co1, mt-Co3, Cox6a1, Cpeb2, Cpxm2, Crabp2, Cracdl, Creb3, Csde1, Cse1l, Csnk1g2, Csnk2b, Cstf2t, Ctf2, Ctns, Cuedc1, Cyp2s1, mt-Cytb, Dbn1, Dcaf5, Dcaf6, Ddo, Ddr1, Ddx49, Dele1, Depdc7, Dgcr8, Dhfr (PMID 33453195)
- Dhrs2, Dhx57, Dicer1, Dip2c, Dlg4, Dnaaf4, Dnah8, Dnajc7, Dpp4, Dusp3, Dut, Dync1i2, Eeig1, Efl1, Eif2s2, Eif6, Eloa, Enho, Entrep1, Epha3, Ephb4, Ercc2, Eri3, Erich3, Erlec1, Esd, Etfdh, Evl, Exog, Fam124a, Fam133b, Fam13c, Fam216a, Fam219b, Fam24a, Fars2, Fastkd1, Fat1, Fbxo11, Fbxo22, Fbxw7, Fem1b, Fgf9, Fgfr4, Fhl2, Flywch1, Fmnl1, Foxc1, Foxh1, Ftcd, Gabrp, Gal3st4, Garem2, Gcsh, Gdf11, Gfpt2, Ggct, Gipc2, Gjd2, Gli3, Glo1, Gmpr, Gnb4, Gng2, Gnptab, Golm1, Got1, Gpat3, Gpn1, Gpt2, Grb14, Grhpr, Gria3, Grik2, Grik5, Gsr, Gstm4, Gstt3, Hace1, Hapln4, Hax1, Hbb-b1, Hdac5, Hddc3, Hdgfl2, Hectd4, Hhip, Hivep2, Hmgb1-ps33, Hmgn1, Hnrnph1, Homer2, Hsd11b1, Hsf2bp, Hspa12b, Hspe1, Hunk, Iars1, Id4, Ifih1, Ift122, Ift43, Hacl2, Ints13, Ip6k1, Ip6k3, Iqcb1, Irak4, Irf2bp2, Irf3, Itga4, Itga8, Itgb3bp, Jade1, Jakmip3, Jaml, Jph3, Jtb, Kcna1, Kcnj3, Kcnk4, Kcnt2, Kctd6, Kiaa1328, Kics2, Kif13a, Kif19, Kin, Klf9, Klk11, Klk8, Kptn, Krt222, Krt75, Lage3, Lamtor2, Lamtor5, Ldlr, Leprotl1, Lin54, Litaf, Lmbrd1, Lmcd1, Lmo7, Lpl, Lrig3, Lrp2bp, Lrp8, Lrrc74b, Lrsam1 (PMID 33453195)
- Lsamp, Lsm10, Lsm6, Ltb4r2, Ltbr, Ltv1, Luc7l3, Lyrm9, Lysmd4, Mab21l2, Maf, Man1a1, Man1b1, Mansc4, Map1a, Map1b, Map3k3, Map3k4, Map7d3, Map9, Marveld1, Mbd5, Mbtd1, Mdp1, Mef2a, Mepe, Mgrn1, Micu2, Mideas, Mir3596c, Mkx, Mlf1, Mmel1, Mmp21, Mmp24, Mms22l, Mn1, Mns1, Mpz, Mrm3, Mrpl20, Mrpl9, Mrps15, Mrps21, Mrps33, Mtdh, Mtfmt, mt-Rnr1, Myh7, Myl9, Naa20, Naa25, Nacc2, Napb, Nav1, Ncapd2, Nceh1, Ncf2, Ncs1, Ndufa9, Ndufaf8, Ndufb11b, Ndufv3, Necap1, Nectin1, Nefh, Nek6, Nell2, Neurl1, Nexn, Nfatc2, Nhsl1, Nlrc3, Nme2, Nme3, Nol4, Nptxr, Nr2f1, Nrg4, Nrxn1, Nsmce4a, Ntn5, Nts, Nudt7, Nup37, Nxpe2, Olig2, Opn5, Osbpl1a, Ovol1, P4ha2, Pacc1, Pak3, Palm3, Papola, Parp6, Parp8, Pcf11, Pcp4l1, Pdap1, Pde3a, Pdrg1, Pdzd11, Pfkp, Pgm1, Pgs1, Pi4ka, Pik3c2g, Pik3r4, Pkd1, Pkhd1l1, Plbd2, Plch1, Plcxd3, Plod1, Plppr4, Plxnb3, Pmepa1, Pmm1, Poll, Polr2a, Polr2j, Polr3c, Por, Ppdpf, Ppp1r2, Ppp1r36, Ppp2r5c, Ppp2r5d, Ppp6r2, Prex2, Prg4, Prmt2, Prox2, Prrg1, Prrg2, Prss35, Psma1, Psmc6, Psmd1, Ptbp2, Ptcd2, Ptger4, Ptprb, Ptprn, Ptprz1, Ptx3, R3hdml, Rab10, Rab2a (PMID 33453195)
- Rassf5, Rbbp4, Rbbp8nl, Rbm17, Rbm27, Rbpjl, Rdh13, Rec8, Reep1, Reep2, Reep6, Rflnb, Rfx7, Rgs6, Rhbdl3, Riok2, Rmdn2, Rnd2, Rnf145, Rnf181, Rnf26, Rnf41, Rpap3, Rpl11, Rpl12, Rpl6, Rpl7a, Rplp0, Rpn1, Rps10, Rps15al4, Rps6ka2, Rrp9, Rsf1, Rsph9, Rxylt1, Ryr2, Saraf, Sass6, Sbno1, Scn2a, Sdc2, Sec62, Selenoh, Selenot, Sema3c, Serp2, Serpini1, Sfrp2, Sfxn1, Sh3bp5, Shkbp1, Skic3, Slc19a2, Slc25a11, Slc25a27, Slc25a28, Slc25a3, Slc26a10, Slc27a5, Slc30a5, Slc35d3, Slc35g2, Slc48a1, Slc49a4, Slc6a6, Slc8b1, Slco3a1, Slf1, Sltm, Smim15, Smim19, Smim3, Smpd4, Smpd5, Snhg11, Snrnp48, Snx11, Snx12, Spats1, Sphk1, Spib, Spidr, Srrm2, Srrm4, Sstr3, St7, St8sia5, Steep1, Stmn2, Strada, Strn3, Stxbp3, Sumo1, Sv2a, Sv2b, Syne1, Syp, Taf7l, Taf8, Taf9b, Tagln3, Tanc2, Tapbp, Tars1, Tbc1d9b, Tceal7, Tcf7, Tecta, Tex50, Tf, Tgoln2, Thap1, Thbd, Thbs2, Them6, Thg1l, Thnsl1, Thrb, Timmdc1, Tipin, Tle4, Tll2, Tmem101, Tmem121b, Tmem130, Tmem143, Tmem147, Tmem179b, Tmem186, Tmem269, Tmem9, Tmem98, Tmub2, Tnpo1, Tnr, Tollip, Topbp1, Tp53inp2, Tpm1, Trappc2l, Trappc4, Trim37, Trim5, Trit1, Trpv5, Tsc2, Tspan5, Tssc4, Ttc34 (PMID 33453195)
- Tubg2, U1, U2, Ubap2, Ube2g2, Ube2v2, Ubox5, Uchl1, Ufsp1, Unkl, Upf3a, Upf3b, Ush2a, Usp7, Vamp3, Vamp8, Vit, Vldlr, Vps26a, Vtn, Vwa1, Washc2c, Wdr18, Wdr45, Whrn, Wipi1, Wnk1, Wtap, Ydjc, Ypel4, Zbtb22, Zcchc24, Zfp410, Zfp426, Zfp566, Zfp574, Zfp646, Zfp668, Zfp780b-ps1, Zfp90, Zfyve1, Zmat5, Znf846, Znrd1as1, Zyg11a (PMID 33453195)
- A2m, A2ml1, Abcc9, Ablim3, Acer2, Akr1b7, Amigo3, Aoc1, Apol9a, Asns, Aspn, Bcl2a1, Bcl3, C5ar1, Calu, Cav2, Ccl9, Cd53, Cebpd, Ckap4, Clec4a, Clec4a3, Cmpk2, Cnp, Col1a1, Col1a2, Col4a1, Col5a2, Coro1a, Cotl1, Cp, Cpne8, Creld2, Cxcl1, Cxcl10, Cybb, Cygb, Cyp7b1, Dcn, Dhx58, Dnajb11, Dram1, Dsc2, Dusp6, Eif2ak2, Enc1, Eprs1, Erg28, F2r, Fas, Fbxw17, Fcgr3a, Fer1l5, Fgl1, Fkbp11, Fkbp5, Fmo5, Fxyd5, Gas6, Gbp2, Gbp4, Gcnt2, Glipr1, Gmppb, Gngt2, Gpnmb, Gpr108, Hamp, Hck, Heatr6, Heph, Herc6, Hgf, Hopx, Hyou1, Icam1, Idi1, Ifi44, Ifi44l, Ifit2, Ifit3, Ifitm3, Igfbp1, Igtp, Il13ra1, Il33, Il6st, Il7, Irak3, Irf7, Irf9, Irgm, Isg15, Isg20, Isyna1, Itgal, Kcnj8, Kdelr3, Lamc2, Lbp, Lcn2, Lcp1, Lgals3, Lgals3bp, Ltb, Lum, Lurap1l, Ly6c, Ly6e, Ly86, Lyz2, Map3k8, Map7d1, Masp1, Mfap4, Mitd1, Mmp12, Mpeg1, Ms4a6a, Ms4a6bl1, Msn, Mvp, Mx1, Mx2, Myo18a, Myorg, Nampt, Nav2, Net1, Nfkbiz, Nherf1, Nos1ap, Npdc1, Npl, Nqo1, Nupr1, Oas1a, Oas1b, Oas1i, Oasl, Orm1, Parp12, Parp9, Pcdh17, Pcdh18, Pck2, Pcolce, Pcsk5, Pira12, Pkm (PMID 25993096)
- Pla1a, Pla2g12a, Plac8, Plod2, Plpp5, Prkar2a, Prlr, Psmb10, Psmb8, Psmb9, Ptpn3, Pycard, Pycr1, Ramp2, Rapgef4, Rbm3, Rcn1, RGD1309362, Rgs10, Rgs3, Rgs5, Ripk2, Ripk3, Ripor2, Rnf213, Rnpepl1, Rsad2, RT1-Ba, RT1-Da, RT1-S3, RT1-T24-3, Rtp4, S100a10, S100a8, S100a9, Samd9, Scd, Sdf2l1, Sec11c, Selenom, Sema4a, Serpina3n, Serpina7, Serpinb9, Sh3bgr, Sirpa, Slc13a5, Slc26a8, Slc44a1, Slc4a4, Slc66a3, Slc7a7, Smtnl2, Spink1, Spn, Sqle, Srd5a1, Srm, Stap2, Stat3, Steap4, Stfa2l2, Tagln2, Tap1, Tfr2, Tgm1, Tifa, Timp1, Timp3, Tlr4, Tm7sf3, Tmed3, Cdc50b, Tpm2, Tspan13, Tubb4b, Uba7, Ube2l6, Unc5cl, Usp18, Vcam1, Vim, Vps13c, Wars1, Wfdc21, Zfp46, Zfp9, Znrf1 (PMID 25993096)
- Adm, Akap17a, Atf3, Azi2, Bag3, Bcar3, Brix1, Ccdc117, Ccnl1, Cdr2, Cflar, Chac1, Chordc1, Clk1, Clk4, Cryab, Ctdp1, Cxcl2, Cxcl3, Dnaja1, Dnaja4, Dnajb1, Dnajb9, Dusp5, Egr1, Epha2, Errfi1, Filip1l, Fosl1, Gadd45a, Gadd45g, Gclm, Gdf15, Gtf2h1, Homer1, Hspa1a, Hsph1, Ier2, Ifrd1, Impact, Insig1, Jmjd1c, Junb, Kbtbd2, Kdm6b, Klf6, Mafg, Mafk, Marchf7, Nop58, Nr4a1, Oser1, Osgin1, Pelo, Ppp1r10, Ppp1r15a, Prdm2, Pvr, Rapgef6, Rlim, Rsrc2, Sde2, Slc25a25, Slc2a1, Srxn1, Tardbp, Tnfrsf12a, Tra2b, Trib3, Txnrd1, Ubc, Uspl1, Wsb1, Zbtb2, Zfand2a, Zfand5, Zfp36, Zfp655 (PMID 19010381)
- Actg2, Aip, Ajuba, Arcn1, Atp5mc1, Avp, Bmp4, Cib2, Cldn14, Cldnd1, Clec2l, Clip3, Crebzf, Csnk1g3, Ctbp1, Cttn, Diablo, Dlx3, Eif2b2, Eif3d, Entrep3, Fdx2, Foxe1, Get1, Hspd1, Impdh2, Irf2bpl, Jkamp, Jup, 2510039O18Rikl, Klc1, Macrod1, Mical1, Mrfap1, Mrpl3, Nbl1, Ncor2, Nop56, Oat, P3h4, Pafah1b2, Pebp1, Plod3, Polm, Polr3h, Ppp2ca, Ppp4r2, Prrc1, Psmd14, Ptbp1, Ptpn21, Rapsn, Rps6kb1, Scpep1, Sec31a, Spns1, Srpk3, Srpra, Stk3, Taldo1, Tbrg4, Thrap3, Tmx1, Tpd52l2, Tsn, Ttc33, Wiz (PMID 21297351)
- Akap14, Akap4, Akap6, Angpt4, Ankrd6, Bdnf, Cacna1a, Cacna1b, Cacna1s, Cacnb1, Cacng5, Cacng7, Cdh1, Celsr3, Crb1, Crb3, Csf1r, Dchs1, Dusp10, Dusp2, Dusp9, Efna3, Eps8, Fat2, Fat4, Fgf10, Fgf21, Fgf7, Fscn3, Gadd45b, Gja1, Hspa1l, Hspa8, Kif3c, Map2k1, Map3k13, Map3k14, Map6, Map6d1, Mapk10, Mapk8ip2, Mapk8ip3, Mapt, Ntrk1, Pgf, Pla2g4e, Prkcb, Prkcg, Prkcz, Ptprr, Rasgrp1, Rhoh, Rps6ka6, Spire2, Spta1, Sptbn4, Stk4, Tek, Vegfa, Wnt7a, Wnt7b (PMID 36928142)
- Abtb2, Asxl3, Btc, C12ORF60, C1ORF146, C1qtnf4, Cacna1e, Canx, Casq1, Cd24, Cd320, Chl1, Ctnna2, Ddx24, Egr4, Enoph1, Gypc, Krtcap3, Lrrc43, Lsm11, Mageb16, MT1H, Nefm, Nsun6, Nxpe1, Psmb4, Rgs20, Semg1, Sft2d2, Slc2a4rg, Sox8, Spink14, Steap1, Tgs1, Tmc5, Vgf, Zfp536, Zscan21 (PMID 30917596)
- Acaa1a, Agxt2, B2m, Chpt1, Dld, Ephx1, G6pc1, Gsta3, Igf2r, Ilk, Mgp, Mt2, Pecr, Plau, Psmd6, Rbp1, Retsat, RT1-Bb, Rt1-ec2, Serpinf1, Sgk1, Slc22a12, Slc7a9, Spp2 (PMID 17327699)
- Mir122, Mir126a, Mir129-1, Mir129-2, Mir132, Mir135a2, Mir153, Mir203, Mir204, Mir208b, Mir212, Mir223, Mir23a, Mir324, Mir337, Mir338, Mir363, Mir369, Mir370, Mir383, Mir411, Mir543, Mir873, Mir92b (PMID 34662668)
- Dnmt1, Drosha, E2f1, Mir125a, Mir125b1, Mir143, Mir28, Mir3075, Mir33, Mir3562, Mir3573, Mir3581, Mir541, Mir6216, Mir667, Mir678, Sp1, Tet1 (PMID 35525383)
- Acp1, Cct5, Cfl1, Eef1a1, Fabp4, Glrx, Glul, Ppbp, Prdx1, Rhag, Serpinb1a, Spp1, Tmsb10 (PMID 17327700)
- Dbr1, Exo1, Hes1, Id1, Id2, Id3, Klf2, Malsu1, Mogs, Nfkbia (PMID 31077537)
- Cpt1a, Fabp5, Gpam, Hmgcr, Pcyt1a, Ppara, Srebf2 (PMID 17066326)
- Cat, Clock, Cry1, Cry2, Hmox2, Sod2 (PMID 20107868)
- Atf4, Casp12, Eif2a, Eif2ak3, Hspa5 (PMID 38071864)
- Casp4, Dnajc3, Hspa1b, Hspb8, Sqstm1 (PMID 22110744)
- Abcb1a, Ccnd1, Ddit3, Tcf4 (PMID 20459685)
- Hsp90b1, Hspa5, Hspb1, Stip1 (PMID 18636176)
- Il1a, Il1b, Nos2, Tnf (PMID 25446329)
- Mir193a, Mir221, Mir222, Mir449a (PMID 24462979)
- Acta2, Mmp2, Tgfb1 (PMID 36493885)
- Ccnd3, Esr1, Prl (PMID 24236210)
- Nkx2-2, Pax6, Shh (PMID 30506660)
- Slc11a2, Slc30a2, Slc39a14 (PMID 23038010)
- Slc39a3, Slc39a4, Slc39a8 (PMID 25653005)
- Atf6, Xbp1 (PMID 30973085)
- C3, Pgr (PMID 12858169)
- Cacna1d, Ncam1 (PMID 18308070)
- Dnmt3a, Nr3c1 (PMID 37972751)
- Hfe, Il6 (PMID 21540277)
- Jun, Mt1a (PMID 10647914)
- Nfkb1, Tlr2 (PMID 29286200)
- Ogg1, Ptgs2 (PMID 30606898)
- Ache (PMID 25201352)
- Agtr1b (PMID 38284084)
- Bax (PMID 24492640)
- Casp3 (PMID 19815060)
- Casp9 (PMID 28390674)
- Cst3 (PMID 28759707)
- Eif3i (PMID 30090387)
- Fos (PMID 10637132)
- Foxo3 (PMID 37002251)
- G6pd (PMID 12717738)
- Gapdh (PMID 17123754)
- Gclc (PMID 11254161)
- Gsta1 (PMID 9152014)
- Havcr1 (PMID 19371613)
- Hmox1 (PMID 15582353)
- Igfbp5 (PMID 15454312)
- Keap1 (PMID 31496657)
- Mdm2 (PMID 23405080)
- Mir92a2 (PMID 33865896)
- Mt1a (PMID 1716322)
- Mt3 (PMID 22293419)
- Mtf1 (PMID 29548726)
- Myc (PMID 11769627)
- Nos1 (PMID 16948784)
- Parp1 (PMID 28283887)
- Pbsn (PMID 11751618)
- Prnp (PMID 16148034)
- Pthlh (PMID 23750309)
- Tert (PMID 16600092)
- Tp53 (PMID 21181359)

The compound results in decreased expression of mRNA:
- 6430548M08Rikl, Abcc3, Abcd1, Abcf2, Abi3, Acbd3, Acin1, Acot13, Acsbg1, Adcy3, Adgrl2, Adhfe1, Adora2a, Adss2, Afap1, Afm, Ak3, Ak6, Ak9, Aldh3a2, Aldh3b1, Alpk2, Ambra1, Amt, Anapc7, Ankrd10, Ankrd13a, Ankrd28, Ankrd61, Ano10, Anxa4, Ap3b1, Apeg3, Apmap, Arfgef2, Arhgap1, Arhgap21, Arhgdib, Arhgef15, Arhgef7, Arl1, Arl4d, Arl6ip1, Armcx3, Asah2, Asf1a, Asphd2, Atad5, Atf1, Atf4, Atg7, Atp1b2, Atp4a, Atp6v0c, B2m, B9d2, Bacc1, Bad, Batf3, Bbs5, Bcl10, Bco2, Bicd2, Bid, Bms1, Bola3, Bora, Brcc3, Brinp2, Brix1, Brpf3, C10h16orf90, C15h14orf119, C1rl, C2cd4b, C3, C9h2orf69, Ca6, Cab39, Cabp4, Cacfd1, Cacna1b, Cacna1e, Calb1, Calr3, Cast, Cby1, Ccdc122, Ccdc167, Ccdc38, Ccdc80, Ccdc92, Ccnk, Ccny, Cd164, Cd74, Cdk14, Cdkn1a, Cdyl, Celsr1, Cep290, Cfap126, Cfh, Ch25h, Chad, Chordc1, Chpf, Cibar2, Cideb, Cimap1a, Cited4, Clec12b, Clec7a, Clip1, Cnot1, Cntn2, Coch, Cog8, Col5a2, Col5a3, Comt, Cotl1, Cp, Cpne7, Cpne8, Cr1l, Crb3, Crhr1, Crocc, Crybg3, Cs, Csdc2, Cspg4, Cst3, Ctcf, Ctnnal1, Ctsh, Ctsz, Cul9, Cwc27, Cx3cl1, Cxcl10, Cxcl11, Cxcr5, Cxxc1, Cybb, Cyc1, Cyfip1, Cygb, Cyp46a1 (PMID 33453195)
- Cyren, Cysrt1, Cytip, Dazap1, Dazap2, Dcst2, Dctn2, Dctn3, Ddias, Ddost, Ddx42, Deptor, Dgkb, Diras1, Dkk4, Dmpk, Dmtf1, Dmxl2, Dnaaf2, Dnai4, Dnlz, Dock7, Dop1a, Dpp8, Drg2, Dus1l, Dync2h1, Dynll1, Dyrk2, E2f6, Edil3, Ednra, Eef1a1, Efcab14, Efhd2, Efnb2, Efnb3, Eftud2, Egflam, Eif2b1, Eif3j, Elapor2, Elp5, Emc9, Enah, Enpp5, Epcam, Eppin, Epsti1, Erbb3, Erg28, Ermap, Ermp1, Esrp2, Ets1, Exosc6, Extl1, F3, Fam120a, Fam151a, Mims1, Fam3c, Fam53c, Fam76b, Fanci, Far1, Fbxo24, Fbxo42, Fbxo6, Fbxw9, Fcgbp, Fen1, Ffar4, Fhip2b, Filip1l, Fli1, Fnbp4, Foxred1, Furin, C1h19orf48, Fyb1, G3bp1, Gabarap, Gabra5, Gabrg2, Gal3st3, Galnt10, Gapvd1, Gart, Gatad1, Gbp2, Gcfc2, Gga1, Gga2, Gipr, Gls, Gnai1, Gnb1, Gng3, Golga3, Golt1b, Gon7, Gpn3, Gpr119, Gpr85, Gpx8, Greb1, Gsk3a, Gtf2h3, Gtf2i, Gtf3a, Gucy1a2, Haao, Has1, Haspin, Herc6, Higd1b, Hint1, Hjurp, Hmcn1, Hmg20a, Hnrnpa3, Hnrnpf, Hps3, Hrh3, Hrob, Hspa12a, Hspb2, Htra4, Ica1l, Icam5, Ide, Ier5l, Ifi44, Ifi47, Ifngr1, Igh-6, Igtp, Il3ra, Inpp4a, Ipo13, Irak1bp1, Ireb2, Irf9, Irgm, Itga3, Itgbl1, Itpr1, Jrkl, Jund (PMID 33453195)
- Katnip, Kcnab2, Kcng2, Kcnip3, Kcnj13, Kctd18, Kctd3, Kdm1a, Kif15, Kif7, Klc1, Klf4, Klf5, Klhl20, Klhl24, Klhl7, Kpna4, Kpnb1, Kras, Lactb, Lck, Ldah, Ldb2, Ldhd, Lefty1, Leng9, Lhfpl6, Lhx1, Limd1, Lims2, Lman1l, Lmo2, Lmod1, Lpar6, Lpcat3, Lpin2, Lrrc14, Lrrc18, Lrrc27, Lrrc42, Lrrc8d, Lrrn1, Luzp1, Lyl1, Lypd1, Lypla1, Lyz2, Lzic, Maf1, Magi2, Mamdc4, Map3k6, Map4k3, Mapk10, Mapk14, Mapk8ip3, Mastl, Mbd2, Mdga2, Med12l, Med19, Mei1, Mettl13, Mettl16, Mettl25b, Mgat2, Mgat4a, Mia, Mir6328, Mir762, Mitf, Mk1, Mob1a, Mob1b, Mppe1, Mrm1, Mrpl22, Mrpl37, Mrpl45, Mrps31, Msn, Mta3, Mtcp1, Mterf3, Mtif2, Mtmr11, Mtrex, Mx2, Mxd1, Myc, Myh7b, Myl12b, N4bp2l2, Nab2, Nalcn, Nampt, Nanos1, Naprt, Nbeal2, Ncapg2, Ncaph2, Ncr3, Ndufaf1, Ndufaf4, Nedd4, Neurl2, Neurl4, Nfkb1, Nfkbil1, Nfyc, Nhlrc2, Nipsnap2, Nit1, Nlgn2, Nme5, Nova2, Npat, Npc2, Nphp3, Npm1, Npr2, Nr2c2, Nsmce1, Nsun6, Nt5c2, Ntrk3, Nufip2, Nup133, Nup153, Nup88, Oas1h, Oasl2, Ogfod3, Ogfr, Optn, Oxsr1, Paip1, Pak5, Parl, Parp14, Pcdh20, Pcdhga10, Pcdhgc3, Pcif1, Pcyt1a, Pdcd11, Pdcd5, Pde4dip, Pde8a, Pdgfra (PMID 33453195)
- Pdgfrl, Pdha1l1, Pdhb, Pdik1l, Pdxdc1, Pef1, Penk, Pfkfb2, Pgap2, Phaf1, Phc1, Phkb, Phldb3, Phospho1, Pigq, Pik3ca, Pik3cg, Pik3ip1, Pik3r2, Pink1, Pithd1, Pknox2, Pla2g2c, Pla2g4a, Pld3, Plekha3, Plekhb1, Plekhg6, Plin1, Pmfbp1, Pmpca, Pmpcb, Pnrc2, Polr1h, Polrmt, Pou2f2, Ppard, Ppat, Ppme1, Ppp1r18, Ppp2r1b, Ppp2r2c, Ppwd1, Prkar1a, Prodh1, Prox1, Prpf3, Prpf4b, Psap, Psen2, Psenen, Psmb9, Pspc1, Ptbp3, Ptgfrn, Ptpa, Ptpn18, Ptpn3, Ptprc, Ptrh1, Pttg1ip, Pum1, Pwwp3a, Pygb, Rab11a, Rab18, Rab3gap2, Rabgef1, Rad21, Raet1e, Rarg, Rasal2, Rasgrf1, Rassf1, Rbbp6, Rbm41, Rcbtb2, Reep3, Rem1, Reps1, Rgl2, Rgs2, Rgs7, Rheb, Rit1, Rlf, Rmi1, Rnf10, Rnf11, Rnf111, Rnf123, Rnf34, Rpgr, Rpl26, Rpl27, Rps10l1, Rps11, Rps17, Rps6ka4, Rps6kb1, Rrp15, Rsph6a, RT1-A1, RT1-Bb, RT1-CE10, RT1-Da, RT1-Db1, RT1-M6-2, RT1-S2, Rtl8a, Rtn4rl1, Rufy1, Rufy3, Rxfp2, Safb, Sall1, Samm50, Sap130, Scgb1c1, Sdf2, Sdk2, Sec14l2, Sec16a, Sec61a1, Sec61b, Selenof, Selenoi, Senp6, Septin2, Serhl2, Serpinc1, Set, Setd6, Sf3b4, Sf3b5, Mnmip1, Sh3gl2, Shank3, Shc1, Sipa1l2, Skap2, Ski, Slain1, Slc10a1, Slc16a6, Slc17a6, Slc25a18, Slc26a1, Slc26a3, Slc35e4 (PMID 33453195)
- Slc38a1, Slc39a6, Slc4a10, Slc5a10, Slc6a21, Slc6a9, Slc7a14, Slc7a4, Slc8a3, Slfn9, Slfn5, Slit3, Slitrk6, Smarcad1, Smarce1, Smg7, Smpdl3a, Snapin, Snord81, Snupn, Snx1, Snx13, Snx14, Socs5, Socs7, Sorbs3, Sort1, Sox12, Sp2, Spacdr, Spata13, Spcs3, Spsb2, Srsf1, Ssna1, St3gal6, Stambp, Stat1, Stat2, Stim2, Strn4, Stt3b, Susd1, Susd6, Syn1, Syn2, Synj2bp, Sys1, Syt15, Syt4, Sytl3, Tab1, Taf1c, Tank, Tbcc, Tbrg1, Tchp, Tctn1, Tead2, Tecpr2, Tecrl2, Tent5a, Tesk1, Tex12, Tgfb2, Thap7, Tifab, Timm9, Tjp3, Tk2, Tle6, Tm6sf1, Tmc8, Tmem151b, Tmem165, Tmem17, Tmem234, Tmem250, Tmem263, Cdc50a, Tmem47, Tmem62, Tmem65, Tmem79, Tmem87a, Tmem9b, Tmprss2, Tmx2, Tnfsf10, Tnnt1, Tnpo3, Tnrc6c, Tomm70, Top3b, Tox2, Tpra1, Trak2, Trim23, Trim47, Trmt1l, Trmt5, Trpm2, Trpt1, Tsc22d3, Tsga10ip, Tsnax, Tspoap1, Ttc21b, Txlng, Txndc15, Txndc16, Txndc17, U2af2, Uba3, Uba7, Ube2a, Ublcp1, Ubtd2, Ubxn11, Uchl5, Ugcg, Uggt1, Unc119b, Unc13a, Unc93b1, Ushbp1, Usp22, Usp29, Usp54, Vav2, Vcf1, Vezf1, Vom2r80, Vps11, Vps18, Vps35l, Vps9d1, Vrk2, Vsig10, Washc4, Wdr54, Wdtc1, Wee2, Wipi2, Wnk4, Xkr5, Xpnpep3, Xpo1, Xrcc3, Yipf2 (PMID 33453195)
- Yipf3, Yipf5, Ythdf3, Zbtb1, Zbtb45, Zc3h7b, Zcchc3, Zdhhc9, Zbtb35, Zfp36l1, Zfx, Zfyve16, Zmynd15, Znf740, Zscan26, Zzef1 (PMID 33453195)
- Abcc2, Abcc8, Acly, Acp5, Adam11, Adgre1, Adora2b, Adss1, Afp, Aif1, Akap5, Akr1c1, Akr1c3l1, Akr7a3, Alas2, Aldh1a1, Aldh1b1, Aldh1l1, Angptl3, Anxa3, Aoc3, Aqp1, Arhgap11a, Aspa, Aspm, Ass1, Aurka, Aurkb, Axl, Bbox1, Bdh2, Bhmt, Bub1, C1qa, C1qb, C1qc, Ca1, Ca3, Ccl6, Ccn1, Ccna2, Ccnb1, Ccnb2, Cd163, Cd200r1l, Cd5l, Cd68, Cdca3, Cdk1, Cdkn3, Cela1, Cenpw, Ces1d, Cfd, Cimap1b, Ckap2, Cks2, Clca2, Clec4f, Clybl, Cndp1, Crem, Crot, Cryl1, Csf1r, Ctla2a, Ctss, Cxcl13, Cyp17a1, Cyp2c23, Cyp2d4, Cyp4f6, Cyp8b1, Ddc, Depdc1, Dhrs7, Dlgap5, Dpp4, Dusp1, Ect2, Ehhadh, Elapor1, Elovl5, Enpp2, Ephx1, Ephx2, Ethe1, Etv1, Fabp12, Fads2, Fbln5, Fcna, Fgl2, Fmo1, Fn3k, Folr2, G6pc1, Gclc, Gls2, Gnmt, Gpd1, Gpr68, Gpt, Gria3, Gsta3, Gstm1, Gstm7, Gstp3, Gulo, Hal, Hes6, Hmmr, Hpgds, Hsd17b2, Hyal3, Hykk, Ildr2, Kif20a, Kif20b, Kif22, Kif23, Kif2c, Kifc1, Knstrn, Krt10, Kynu, L3hypdh, Lilra5, Lox, Lrtm2, Macrod1, Me1, Mgll, Mgst3, Mid1ip1, Mif, Mki67, Mtmr7, Mug1, Neto2, Nim1k, Nme3, Nox4, Nrep, Nuf2, Nusap1, Oat, Ogn, Omd, Osbpl1a, Papss2 (PMID 25993096)
- Parpbp, Pbk, Pcp4l1, Pex11b, Pik3c2g, Pklr, Plcxd2, Pltp, Pnpla3, Popdc2, Pparg, Ppp1r3b, Prc1, Prkcb, Prune2, Ptger3, Ptgr1, Ptgs1, Ptprd, Pttg1, Racgap1, Rad51, Rarres1, Rbfa, Rcan2, Rmdn2, Rrm2, Scd, Scly, Sgk1, Shcbp1, Siglecf, Ska1, Slc13a4, Slc25a25, Slc2a2, Slc2a5, Slc37a4, Slc4a1, Slc6a6, SLCO1A2, Spc25, Srebf1, Stac3, Steap3, Stmn1, Sult1c2, Tcf19, Tent5c, Thrsp, Tk1, Tkfc, Tmt1b, Top2a, Tor1b, Trim59, Tsc22d1, Tsku, Ttk, Ube2c, Ugp2, Vxn, Xpnpep2 (PMID 25993096)
- Akap12, Akt2, Arpc5, Bcl6, Cacna1c, Cacnb3, Camsap3, Cdc25b, Cdc42ep2, Cdc42ep3, Cthrc1, Daam2, Dusp8, Efna1, Erbb2, Ezr, Fat1, Fgf1, Fgf2, Fgfr1, Fgfr3, Fjx1, Flt1, Flt3, Flt4, Fzd1, Fzd6, Fzd9, Hgf, Igf1, Itgb3, Kif11, Kif14, Kif18a, Kif18b, Kif24, Kif4a, Kifc3, Lrp6, Map3k1, Map3k4, Map3k5, Mapk12, Mapk13, Mapk7, Mecom, Nlk, Pak3, Pdgfa, Pdgfb, Ppp3cc, Ptk7, Rac3, Rilp, Rnd2, Rnf207, Ryk, Scrib, Srf, Stk3, Tgfb1, Tgfb3, Vangl1, Vangl2, Wnt11, Wnt4, Wnt5a (PMID 36928142)
- Alg5, Amotl1, Arhgap5, Arl6, Babam1, Btrc, Cblc, Cep162, Cilp, Cox6c, Ctnnb1, Ctsg, Fbxo15, Flot2, Fzd4, Hif3a, Hopx, Ino80b, Lef1, Mafb, Map10, Mttp, Nog, OR11H2, Pilra, Pnpla4, Ppp3cb, Rapgef5, Rspo3, Runx2, Sacm1l, Serpinb9, Serping1, Slc35b3, Slc39a11, Snx25, Soat1, Sp7, Spp1, Syngr1, Tas2r119, Tma7, Tmem120b, Pgap4, Tomm22, Ucp2, Wnt3a, Zfp92, ZNF71 (PMID 30917596)
- Anapc11, Atp5f1a, Atp5pd, Brd1, Ccar1, Ccnh, Cenpf, Cox8a, Ctsd, Eif2s1, Eif3a, Eif3m, Eif5b, Emd, Esd, F11r, Gng10, Hsd17b10, Il7, Itpa, Jun, Lrp12, Lsr, Ndel1, Ostc, Pdia4, Plp2, Psmb1, Pum2, Rilpl2, Rnf145, Rps6, Serpinf1, Smu1, Stx18, Sumo1, Tbca, Tcf20, Tmed10, Tmf1, Tpbg, Ube2d2b (PMID 21297351)
- Amph, Ccnd1, Ccnd3, Cct7, Cdc20, Cdk4, Cdkn1b, Fau, Gpx1, Gstm2, Hmgb2, Hnrnpk, Id1, Id2, Id3, Mapk3, Pcna, Pdia3, Ptma, Ssrp1, Vim (PMID 18636176)
- Agrn, Arglu1, Tslig2, Dnaaf10, Etnk1, Foxa2, Hnrnpa2b1, Ier5, Igf2r, Magee1, Nfkbia, Nup210, Ptprf, Rbm39, Srsf6, Tmem43, Zfc3h1 (PMID 19010381)
- Ccnc, Cdhr1, Cdkal1, Cdkn2b, Dus2, Fosl1, Grhl1, Hspa1a, Hsph1, Itgb1bp1, Mdm2, Ppp3ca, Sesn2, Tfdp2, Tsg101, Ube2h (PMID 31077537)
- Ache, Chat, Chrm1, Chrm2, Chrm3, Chrm4, Chrm5 (PMID 27389774)
- Acta1, Cebpa, Myl1, Myl2, Rpl7, Tpm1, UGT1A7 (PMID 17327700)
- Cox4i1, Nrf1, Ppargc1a, Ppargc1b, Tfam (PMID 36493885)
- Dnmt1, Dnmt3a, Dnmt3b, E2f1, Sp1 (PMID 33865896)
- Mir137, Mir140, Mir152, Mir206, Mir503 (PMID 35525383)
- Acox1, Ar, Cd36, Dgat1 (PMID 17066326)
- Alb, Hba-a1, Hbb-b1, Rup2 (PMID 17327699)
- Slc22a1, Slc22a2, Slc22a6, Slc22a8 (PMID 25588984)
- Ahr, Gsta2, Nqo1 (PMID 23135549)
- Cat, Gsr, Sod2 (PMID 32392679)
- Hmox1, Nfe2l2, Sf1 (PMID 31496657)
- Hsd17b3, Insl3, Nr5a1 (PMID 32497820)
- Mt2, Mt3, Tp53 (PMID 30606898)
- Alpl, Bglap (PMID 22209727)
- Bmal1, Nos2 (PMID 20107868)
- Cyp11a1, Star (PMID 17719163)
- Esr2, Tff1 (PMID 20186393)
- Gpx4, Selenop (PMID 20643113)
- Grin1, Grin2a (PMID 37460789)
- Hamp, Slc11a2 (PMID 21540277)
- Hmgcl, Ldhal1 (PMID 38284084)
- Kit, Kitlg (PMID 24462979)
- Mir362, Mir374b (PMID 34662668)
- Per1, Per2 (PMID 17590544)
- Pld2, Prl (PMID 19894126)
- Agtr2 (PMID 37972751)
- Apoe (PMID 30185694)
- Bcl2 (PMID 23405080)
- C20h22orf15 (PMID 18308070)
- Cyp1a1 (PMID 22127542)
- Dld (PMID 21699967)
- Gli1 (PMID 30506660)
- Hao1 (PMID 22110744)
- Lhcgr (PMID 17123754)
- Lrp2 (PMID 29286200)
- Sirt1 (PMID 31433112)
- Slc9a3 (PMID 15781297)
- Tshb (PMID 16948784)
- Vegfa (PMID 30177602)

The compound results in decreased methylation of promoter:
- Abca2, Abcb1a, Abcc2, Abcc9, Abcf1, Abcg3l1, Abcg3l3, Abcg5, Abcg8, Abhd1, Abhd17a, Acox2, Acsl1, Actl9, Actr8, Acy3, Acyp1, Adam5, Adamts1, Adgrf5, Adk, Ado, Adora2a, Adprhl1, Afp, Ager, Agpat1, Agpat3, Ahi1, Aif1, Aifm3, Aire, Alg1, Alox5ap, Amdhd2, Angptl4, Ankmy2, Anxa11, Anxa8, Ap1m1, Ap3m1, Ap4s1, Apc2, Apoc4, Arhgap22, Arhgef3, Armc12, Arpc4, Asah1, Asb13, Asb5, Ash2l, Asph, Atat1, Atf6b, Atp13a1, Atp1b2, Atp6v0b, Atp6v0d2, Atp6v1b2, Atp6v1e2, Atp6v1g2, Atp6v1h, Atp7b, Atxn1, Azin2, B3galt4, B3gat1, Qtgal, B4galt4, Babam1, Bach1, Barx1, Bcl2l12, Bfar, Bicdl2, Bicra, Bltp3b, Bmi1, Bnip1, Brpf3, Btbd9, Btnl4, Btnl7, Btnl8, C10h5orf47, C11h21orf91, C16h19orf44, C1qb, C1qtnf4, C2, C20h21orf58, C20h6orf136, C4b, C7h19orf25, Calb1, Calr3, Camk2g, Camkmt, Caskin1, Casp3, Cbr4, Ccdc124, Ccdc134, Ccdc61, Ccl9, Cd70, Cd72, Cd99l2, Cdc14b, Cdh20, Cdk16, Cdk2, Cdkn1a, Cebpz, Cenpu, Cercam, Cfap206, Cfap97, Cfb, Champ1, Chchd1, Chchd10, Chd7, Chi3l1, Chic2, Cldn17, Cldn22, Clic1, Clic2, Clint1, Clps, Cnpy2, Cnr2, Cntfr, Coasy, Col11a2, Cope, Corin, Coro2a, Cpap, Cpe, Cplx1, Cpne5, Cpsf3, Crip2, Crisp1, Csmd1, Csn3, Cstb (PMID 22457795)
- Ctsl, Cxadr, Cxcl10, Cxcl11, Cxcl6, Cyp21a1, Cyp4f18, Cyp4f4, Cyp4f6, Cyp7a1, Dapk3, Dazl, Dbi, Dbndd2, Dck, Ddt, Ddx41, Ddx46, Defa8, Defa9, Defal1, Defb10, Defb11, Defb2, Defb33, Defb37, Defb39, Defb40, Defb51, Defb9, Derl3, Dhcr7, Dhx16, Dhx35, Dlg5, Dnajc14, Dnase1, Dnmt3l, Doc2g, Dync1li2, Dync2li1, E2f3, Eaf1, Edf1, Eef2kmt, Egfl8, Ehmt1, Eif4b, Elane, Ell, Eml4, Enpp6, Epcip, Epo, Eps15l1, Ercc6, Ereg, Erlin2, Esr1, Etv1, Exoc2, F11, Fam110b, Fam149b1, Fam193b, Fam209a, Fbxl16, Fbxo11, Fbxw11, Fcmr, Fez2, Fezf2, Fgd2, Fgf5, Fgfr1, Fgl1, Fhit, Fitm2, Fiz1, Fkbp5, Fkbp8, Flnb, Fnta, Folr2, Fos, Fsd1, Fshr, Ftcd, C1h19orf48, G4, Gabbr1, Gadd45g, Gak, Galm, Galnt7, Galt, Gatd3a, Gdf2, Gemin6, Gfi1b, Ggh, Gins4, Glo1, Glp1r, Glra3, Gmnn, Gne, Gng7, Gnl3, Golga7, Got1l1, Gpat4, Gpm6a, Gpr108, Gpsm3, Gsn, Gstp3, Gstt1, Gtf2a1l, Gtf2e2, Gtf2h4, Gucy1a2, Gypc, Haao, Habp4, Hapln4, Hbs1l, Hmga1, Hmox2, Hnrnpk, Hsd17b11, Hsd17b13, Hsd17b8, Hspa13, Hspa1a, Hyal2, Iars1, Id4, Idi1, Ier3, Igfbpl1, Il17rb, Il1r2, Il22ra2, Inpp5j, Ipo7, Ippk, Irf2, Irf2bpl, Irf9 (PMID 22457795)
- Isca1, Isy1, Itgb2, Itih1, Itih3, Itih4, Izumo1, Jak3, Kcng1, Kcnj10, Kcnk5, Kcnma1, Kcnt1, Kctd5, Kif27, Kif3c, Kifc1, Klhdc3, Klhl26, Klkb1, Knop1, Krt28, Krt33a, Krtap10-10l1, Krtap15-1, L3mbtl3, Lcn1, Leap2, Leprotl1, Lgi3, Lgsn, Lhcgr, Lhfpl5, Lin54, Lingo2, Litaf, Lmod2, Lpcat2b, Lrit1, Lrp2bp, Lrpprc, Lrrc18, Lrrc3, Lrrc8b, Lrrc8c, Lrrc8d, Lsm4, Lss, Lst1, Lta, Ltb, Ltn1, Ly6g5b, Ly6g5c, Ly6g6c, Ly6g6e, Ly6g6f, Macroh2a1, Mad2l2, Map1s, Map3k7, Map6, Mapk10, Mapk13, Mapk9, Mat1a, Mcfd2, Mcm3ap, Med26, Mef2b, Mepce, Metrn, Slc71a2, Mif, Mip, Mis18a, Mknk2, Mln, Mmp19, Mob4, Mocs1, Mog, Mogat1, Mpg, Mpig6b, Mrpl30, Mrps16, Mrps18b, Mrps31, Mrps34, Msh2, Msx2, Mta3, Mtarc2, Mtus1, Mtx2, Mucl3, Mustn1, Mvb12a, Myorg, Naa11, Naa38, Nagpa, Nat1, Nat3, Ncoa4, Ncr3, Nde1, Ndst2, Ndufaf7, Neu1, Neurod4, Neurog1, Nfic, Nfkbil1, Nhlrc1, Nkain3, Nkiras1, Nmu, Nol8, Nop9, Notch4, Npy1r, Nrcam, Nrg1, Nrxn1, Nsd1, Nsd3, Nt5dc2, Nthl1, Nudcd2, Nudt3, Nudt9, Nup153, Nxnl2, Obp2b, Olr1049, Olr1090, Olr1720, Olr387, Olr936, Olr943, Olr951, Or10al27, Or10al4b, Or10al4c, Or10al5b, Or10al6, Or10al7, Or10c1 (PMID 22457795)
- Or11a4, Or11g24, Or12d13, Or12d14c, Or12d2, Or12d2b, Or12k7, Or13c7d, Or13j1, Or14j1, Or14j10b, Or14j15, Or14j3, Or14j3b, Or14j3d, Or14j3e, Or14j5, Or14j5b, Or14j5c, Or14j5e, Or14j6, Or1ad5, Or1f19f, Or1f21, Or1i2, Or1o11, Or1o11b, Or1o11c, Or1o2, Or1o2b, Or1o2c, Or1o2e, Or1x2b, Or1x2d, Or2b4, Or2d36b, Or2g1, Or2g25, Or2g7, Or2h15, Or2h1b, Or2h2, Or2h2c, Or2j3, Or2n1, Or2n1e, Or2n1g, Or2n1h, Or2n1i, Or2n1n, Or2t6, Or2y12, Or2y14, Or2y1g, Or4c117b, Or4d2b, Or51b4, Or52ab2, Or52e4, Or52r1, Or52s19, Or5an1b, Or5an9, Or5b100, Or5d40, Or5d47, Or5p56, Or5p5b, Or5t16, Or6al2, Or6c1h, Or6c201, Or6c214, Or6c216, Or6c219, Or6c2b, Or6c3, Or6c35, Or6c35d, Or6c63, Or6c69, Or6c69d, Or6c74, Or6c8, Or6n1, Or7a38d, Or7a44, Or8k3, Or8s10, Or9k2b, Or9m1b, Or9r3, Ormdl2, Otud6b, Oxnad1, Paics, Paqr4, Pbx2, Pcbp3, Pde6b, Pde9a, Pdhb, Pdlim3, Pdlim7, Pdxk, Pdzd4, Pex26, Pex7, Pgls, Phactr2, Pi15, Pigc, Pim1, Pip4p2, Pitx1, Pknox1, Pla2g3, Plac8, Plagl1, Plat, Plekhj1, Plpp5, Plscr3, Pm20d2, Pmm2, Pms1, Pnisr, Pnma8a, Pnrc1, Pofut2, Polb, Pou1f1, Ppard, Ppil1, Ppil4, Ppm1b, Ppp1r11, Ppp1r37, Ppp1r3b, Ppp1r8, Ppp2cb, Ppp3cb, Prag1, Pramef8l1, Prepl, Prim1, Prkg2, Prm1, Prom1, Prorp (PMID 22457795)
- Pros1, Prr7, Prrt1, Prss22, Prss27, Prss32, Prss33, Prtn3, Psmb10, Psmb7, Psmb8, Psmd6, Psme1, Ptch1, Ptger1, Pttg1ip, Pwp2, Pxdc1, Pycr1, Rab36, Ralgds, Rarg, Rasa3, Rasip1, Rbks, Rest, Rgr, Rgs20, Rhoq, Rmdn1, Rmdn2, Rnf126, Rnf141, Rnf152, Rnf39, Rnf41, Rnps1, Ror2, Rpl10a, Rpl18a, Rpl36, Rpl41, Rpp21, Rps10, Rps26, Rrp1, Rsph1, RT1-A, RT1-A3, RT1-Ba, RT1-CE10, RT1-CE14, RT1-CE15, RT1-CE2, RT1-CE3, RT1-CE4, RT1-CE7, RT1-Da, RT1-DMa, RT1-DMb, RT1-DOa, RT1-DOb, RT1-M10-ps1, RT1-M1-2, RT1-M1-4, RT1-M3-1, RT1-M6-1, RT1-M6-2, RT1-N3, RT1-S2, RT1-S3, RT1-T18, RT1-T24-1, Rtn2, Runx1t1, Rusf1, Rwdd4, Rxrb, S100b, Sapcd1, Sar1a, Saraf, Sarm1, Zg16b, Scamp4, Scrg1, Sct, Sdcbp, Sec23a, Sectm1b, Senp3, Sfrp4, Sftpa1, Sftpd, Sgta, Shc3, Shprh, Sik1, Sit1, Six3, Skic2, Slc10a6, Slc22a23, Slc25a51, Slc27a1, Slc28a3, Slc3a1, Slc44a4, Slc49a3, Slc5a4, Slc7a13, Slc7a7, Slc8a1, Slco1a4, Slx9, Smarcb1, Smim29, Snrpd2, Socs5, Spata4, Spata6l, Spdef, Specc1l, Spef1, Spink4, Spock3, Srpk1, Srsf12, Srsf7, Ssna1, Ssr1, Sstr1, Sstr5, St18, Star, Stimate, Stk38, Stoml2, Stx5, Sumo2, Suox, Susd3, Syngap1, Syt15, Tap2, Tapbp, Tbpl2, Tbxa2r, Tcea1, Tcp11 (PMID 22457795)
- Drc5, Tead3, Tekt5, Tent4a, Terf1, Tex15, Tff1, Tff2, Tff3, Tgfbi, Th, Thap1, Thoc3, Timm17b, Tlr3, Tmco4, Tmem141, Tmem150c, Tmem165, Tmem179b, Tmem192, Tmem254, Tmlhe, Tmprss11b, Tmprss11c, Tmprss3, Tnf, Tnfrsf12a, Tnks, Tor4a, Tpm4, Tpsab1, Tpsg1, Tpte2, Trap1, Trappc6b, Trim10, Trim14, Trim26, Trim31, Trim39, Trmt9b, Tsbp1, Tsc2, Tsr3, Tti2, Tuba8, Tubb4b, Tubgcp2, Tulp1, Uba6, Ubac1, Ubash3a, Ubd, Ube2d2b, Ube2g2, Ube2s, Ubxn8, Uckl1, Ugt2b37, Ugt2b15, Uimc1, Unc5a, Unc5cl, Unc5d, Uqcc2, Uqcrfs1, Usp19, Usp21, Usp45, Vars1, Vars2, Vav2, Vcl, Vdac2, Vom1r106, Vom1r107, Vom2r4, Vom2r53, Vom2r58, Vom2r60, Vom2r76, Vpreb3, Vps36, Vps37c, Vsx2, Vta1, Vwa7, Vwc2, Wdr46, Wfdc3, Whr1, Xkr5, Xkr9, Ybey, Yipf3, Zbtb22, Zbtb32, Zbtb39, Zbtb9, Zc3h12d, Zc3h7a, Zcchc24, Zdhhc25, Zfand3, Zfp266, Zfp280b, Zfp346, Zfp347, Zfp36, Zfp428, Zfp593, Zscan10 (PMID 22457795)

The compound results in increased methylation of promoter:
- 1700009N14Rikl, Aasdhppt, Abat, Abcb11, Abcb1b, Abcb4, Abcb8, Abcf2, Abo, Ace2, Acsbg2, Acvr1b, Ada, Adam3, Adat3, Adcyap1, Adgrl3, Adhfe1, Aebp1, Agpat2, Ak8, Akirin2, Ambn, Amh, Amtn, Amz1, Anp32b, Anxa10, Ap4m1, Apba3, Apeh, Apobec1, Apod, Apof, Apold1, Aptx, Arap2, Arhgap45, Arhgef18, Arid3a, Arl13b, Armc10, Art3, Asb10, Asb16, Barhl1, Baz2a, Bcl2l15, Bdnf, Bloc1s6, Bmpr1a, Bod1, Brca2, Btc, Cables1, Cabs1, Cacfd1, Cacng7, Cactin, Camp, Ca7, Carhsp1, Casp8, Castor1, Cbx8, Ccdc60, Ccdc63, Ccin, Ccl2, Ccl25, Ccr4, Cct8, Cct8l2, Cd320, Cdc34, Cdh5, Cdk5, Celf5, Cers4, Ces2a, Cfd, Cfi, Chodl, Chrm1, Cirsr, Cirbp, Cited2, Cldn3, Cldn6, Cldn8, Cldn9, Clec4m, Clic3, Clpb, Clstn3, Ift38, Clxn, Cnr1, Cntnap5b, Cog6, Colec12, Coq2, Coq3, Cpa6, Crot, Crygn, Cs, Csde1, Csn1s1, Csn2, Ctdsp1, Ctxn1, Cxcl2, Cxcl9, Cyp2d5, Dazap1, Dcaf10, Dcaf12l1, Dctn3, Dctn6, Defa5, Defb26, Defb49, Defb52, Dido1, Diras1, Dmpk, Dmtf1, Dnaaf5, Dnah1, Dnaja1, Dnajb5, Dnajb6, Dnajc2, Dnase1l3, Dohh, Dok5, Dolpp1, Dpagt1, Ctdnep1, Dus3l, Dusp1, Dync2h1, Eaf2, Egfl7, Egr1, Eif3b, Elavl3, Elp5, Enam (PMID 22457795)
- Endog, Enpp3, Entrep3, Epas1, Epb41l3, Epha3, Epha7, Ephx3, Ephx4, Exoc6, Exosc3, F7, F8, Fam221b, Fam76b, Fam98c, Fat3, Fbn2, Fbxl8, Fem1a, Fgb, Fgl2, Fhl5, Fkbp11, Fkrp, Flt4, Fosl1, Frmpd1, Fst, Fut7, Fxyd7, G3bp2, Gabrr1, Galnt11, Gcgr, Gem, Gfm1, Giot1, Gls2, Gnrhr, Gon4l, Gpr45, Gpr63, Grhpr, Grin1, Grin3b, Grk3, Grm6, Gsta3, Gstm5l, Gstm6, Gtf2f1, Gtpbp10, Gulp1, Hagh, Havcr1, Havcr2, Hba-a2, Hcn2, Hebp2, Heca, Hells, Herpud2, Hgf, Hmg20b, Hnmt, Hnrnph1, Hoxc12, Hpse, Hsph1, Htr1f, Htr5a, Ido1, Ifi30, Ifngr1, Ifnk, Igdcc3, Il12b, Il1f10, Il1rl1, Il1rn, Il23a, Il36b, Il36rn, Il6, Il9r, Imp4, Impdh1, Ing4, Inpp5d, Insr, Irx3, Jam3, Jmjd8, Jpt2, Kank3, Kbtbd11, Kcna7, Kcnh2, Kcnmb1, Kl, Klk13, Klre1, Krt36, Krt9, KRTAP19-3, Lactb2, Lamb2, Lamtor5, Lat2, Lbr, Lcn5, Lcn9, Ldb3, Lmo2, Lnx1, Lrfn2, Lrp1, Lrrc17, Lrrc26, Lrrc51, Lrrc56, Lrrc66, Lrrc8e, Ltv1, Ly96, Lypla1, Lyrm2, Lzts1, Maco1, Maml1, Manea, Map2k2, Map2k7, Marco, Mcoln1, Mcoln2, Mcrip2, Med16, Med27, Melk, Mepe, Mfsd12, Mgat1, Mob3a, Mob3b, Mon1a, Mov10, Mrnip, Mrpl15 (PMID 22457795)

Compound: Cadmium Chloride (MeSH D019256)
